Data on one enzyme class from the literature (BRENDA)
Reaction: 5-hydroxy-2-oxo-4-ureido-2,5-dihydro-1H-imidazole-5-carboxylate = (S)-allantoin + CO2
Natural substrates and products in Klebsiella pneumoniae: 5-hydroxy-2-oxo-4-ureido-2,5-dihydro-1H-imidazole-5-carboxylate -> (S)-allantoin + CO2 (the enzyme is part of the pathway from urate to (S)-allantoin) [French 2010]
Substrates and products in Klebsiella pneumoniae: 5-hydroxy-2-oxo-4-ureido-2,5-dihydro-1H-imidazole-5-carboxylate -> (S)-allantoin + CO2 [French 2010]
Inhibitors (-) in Klebsiella pneumoniae: allopurinol (competitive inhibitor. The inhibitor disrupts the necessary organization of the active site) [French 2010]
Ki in Klebsiella pneumoniae: 0.03 mM for allopurinol (mutant enzyme Q88E, pH and temperature not specified in the publication) [French 2010]
KM in Klebsiella pneumoniae: 0.151 mM for 5-hydroxy-2-oxo-4-ureido-2,5-dihydro-1H-imidazole-5-carboxylate (mutant enzyme Q88E, pH and temperature not specified in the publication) [French 2010]
kcat in Klebsiella pneumoniae: 122 s-1 for 5-hydroxy-2-oxo-4-ureido-2,5-dihydro-1H-imidazole-5-carboxylate (mutant enzyme Q88E, pH and temperature not specified in the publication) [French 2010]
kcat/KM in Klebsiella pneumoniae: 19 mM-1 s-1 for 5-hydroxy-2-oxo-4-ureido-2,5-dihydro-1H-imidazole-5-carboxylate (mutant enzyme Q88E, pH and temperature not specified in the publication) [French 2010]; 970 mM-1 s-1 for 5-hydroxy-2-oxo-4-ureido-2,5-dihydro-1H-imidazole-5-carboxylate (wild-type enzyme, pH and temperature not specified in the publication) [French 2010]
Function in Klebsiella pneumoniae: physiological function (the enzyme is part of the pathway from urate to (S)-allantoin) [French 2010]
Variants in Klebsiella pneumoniae: Q88E (the maximal rate of this mutant is 43fold slower than that of the native rate, whereas the measured Km for the mutant is similar to that of the native enzyme, the kcat/Km value is about 50fold lower than the wild-type value) [French 2010]
Crystal structure in Klebsiella pneumoniae: hanging-drop vapor-diffusion method at 18°C [French 2010]
Natural substrates and products in Arabidopsis thaliana: 5-hydroxy-2-oxo-4-ureido-2,5-dihydro-1H-imidazole-5-carboxylate -> (S)-allantoin + CO2 [Kim 2007]
Crystal structure in Arabidopsis thaliana: hanging drop vapor diffusion method, using 0.1 M HEPES (pH 7.5), 20 mM MgCl2, and 16% (w/v) polyacrylic acid 5100, at 22°C [Kim 2007]
Cloning in Arabidopsis thaliana: expressed in Escherichia coli BL21-CodonPlus(DE3) cells [Kim 2007]
Purification in Arabidopsis thaliana: immobilized metal affinity chromatography and Superdex 200 gel filtration [Kim 2007]
Natural substrates and products in Cryptococcus neoformans: 5-hydroxy-2-oxo-4-ureido-2,5-dihydro-1H-imidazole-5-carboxylate -> (S)-allantoin + CO2 [Lee 2013]
Function in Cryptococcus neoformans: malfunction (an uro3 deletion mutant exhibits growth defects on uric acid, but displays wild type growth on allantoin, urea and ammonium) [Lee 2013]; physiological function (the enzyme is dispensable for virulence) [Lee 2013]
Natural substrates and products in Danio rerio: 5-hydroxy-2-oxo-4-ureido-2,5-dihydro-1H-imidazole-5-carboxylate -> (S)-allantoin + CO2 [Cendron 2007]
Subunits in Danio rerio: homodimer (x-ray crystallography) [Cendron 2007]
Crystal structure in Danio rerio: sitting drop vapor diffusion method, using 20% (v/v) EtOH, 100 mM Tris-HCl, pH 8.5 [Cendron 2007]

Enzyme: EC 4.1.1.97: 2-oxo-4-hydroxy-4-carboxy-5-ureidoimidazoline decarboxylase.
Class: Lyases > Carbon-carbon lyases > Carboxy-lyases
Synonyms: hpxQ, OHCU decarboxylase, PRHOXNB, Uro3
BRENDA pathways: allantoin degradation
KEGG pathways: Microbial metabolism in diverse environments; Purine metabolism
MetaCyc pathways: urate conversion to allantoin I; urate conversion to allantoin II; urate conversion to allantoin III
Protein in Klebsiella pneumoniae: KPN_01665 (A6T925) [French 2010]
Names used in Klebsiella pneumoniae: hpxQ [French 2010]; OHCU decarboxylase [French 2010]; PRHOXNB [French 2010]
Protein in Arabidopsis thaliana: TTL (Q9LVM5) [Kim 2007]
Names used in Arabidopsis thaliana: OHCU decarboxylase [Kim 2007]
Protein in Cryptococcus neoformans: studied in [Lee 2013]
Names used in Cryptococcus neoformans: OHCU decarboxylase [Lee 2013]; Uro3 [Lee 2013]
Protein in Danio rerio: urad (A1L259) [Cendron 2007]
Names used in Danio rerio: OHCU decarboxylase [Cendron 2007]

References:
[French 2010] French, J.B.; Ealick, S.E. Structural and mechanistic studies on Klebsiella pneumoniae 2-oxo-4-hydroxy-4-carboxy-5-ureidoimidazoline decarboxylase (2010), J. Biol. Chem., 285, 35446-35454.
[Cendron 2007] Cendron, L.; Berni, R.; Folli, C.; Ramazzina, I.; Percudani, R.; Zanotti, G. The structure of 2-oxo-4-hydroxy-4-carboxy-5-ureidoimidazoline decarboxylase provides insights into the mechanism of uric acid degradation (2007), J. Biol. Chem., 282, 18182-18189.
[Kim 2007] Kim, K.; Park, J.; Rhee, S. Structural and functional basis for (S)-allantoin formation in the ureide pathway (2007), J. Biol. Chem., 282, 23457-23464.
[Lee 2013] Lee, I.R.; Yang, L.; Sebetso, G.; Allen, R.; Doan, T.H.; Blundell, R.; Lui, E.Y.; Morrow, C.A.; Fraser, J.A. Characterization of the complete uric acid degradation pathway in the fungal pathogen Cryptococcus neoformans (2013), PLoS ONE, 8, e64292.